Kinetic measurements of one enzymatic reaction
Rattus norvegicus: trypsin (EC 3.4.21.4), Prss2 (P00763). Source: Activating a zymogen without proteolytic processing: mutation of Lys15 and Asn194 activates trypsinogen (PMID 9819212).
  - forward direction; kcat/Km(p-Toluenesulfonyl-Gly-Pro-Lys-7-amino-4-methylcoumarin) 0 to 0.06 M^-1 s^-1, concentration(p-Toluenesulfonyl-Gly-Pro-Lys-7-amino-4-methylcoumarin) 5e-06 to 0.00057 M
  - forward direction; kcat/Km(p-Toluenesulfonyl-Gly-Pro-Lys-7-amino-4-methylcoumarin) 0.34 ± 0.07 M^-1 s^-1, Km(p-Toluenesulfonyl-Gly-Pro-Lys-7-amino-4-methylcoumarin) 0.004 ± 0.002 M, concentration(p-Toluenesulfonyl-Gly-Pro-Lys-7-amino-4-methylcoumarin) 5e-06 to 0.00057 M, kcat 0.0013 ± 0.0003 s^-1
  - forward direction; Km(p-Toluenesulfonyl-Gly-Pro-Lys-7-amino-4-methylcoumarin) 0.00016 ± 2e-05 M, kcat 3e-06 ± 2e-07 s^-1, kcat/Km(p-Toluenesulfonyl-Gly-Pro-Lys-7-amino-4-methylcoumarin) 0.019 ± 0.003 M^-1 s^-1, concentration(p-Toluenesulfonyl-Gly-Pro-Lys-7-amino-4-methylcoumarin) 5e-06 to 0.00057 M
  - forward direction; concentration(p-Toluenesulfonyl-Gly-Pro-Lys-7-amino-4-methylcoumarin) 5e-06 to 0.00057 M, kcat/Km(p-Toluenesulfonyl-Gly-Pro-Lys-7-amino-4-methylcoumarin) 0.044 ± 0.004 M^-1 s^-1, kcat 1.3e-05 ± 2e-06 s^-1, Km(p-Toluenesulfonyl-Gly-Pro-Lys-7-amino-4-methylcoumarin) 0.0003 ± 8e-05 M
  - forward direction; Km(p-Toluenesulfonyl-Gly-Pro-Lys-7-amino-4-methylcoumarin) 5.1e-05 ± 5e-06 M, kcat/Km(p-Toluenesulfonyl-Gly-Pro-Lys-7-amino-4-methylcoumarin) 0.24 ± 0.02 M^-1 s^-1, kcat 1.2e-05 ± 1e-06 s^-1, concentration(p-Toluenesulfonyl-Gly-Pro-Lys-7-amino-4-methylcoumarin) 5e-06 to 0.00057 M
  - forward direction; kcat/Km(p-Toluenesulfonyl-Gly-Pro-Lys-7-amino-4-methylcoumarin) 0.031 ± 0.008 M^-1 s^-1, concentration(p-Toluenesulfonyl-Gly-Pro-Lys-7-amino-4-methylcoumarin) 5e-06 to 0.00057 M, kcat 8e-06 ± 2e-06 s^-1, Km(p-Toluenesulfonyl-Gly-Pro-Lys-7-amino-4-methylcoumarin) 0.00027 ± 6e-05 M
  - forward direction; kcat 0.003 s^-1, Km(p-Toluenesulfonyl-Gly-Pro-Lys-7-amino-4-methylcoumarin) 0.003 M, kcat/Km(p-Toluenesulfonyl-Gly-Pro-Lys-7-amino-4-methylcoumarin) 1.3 ± 0.3 M^-1 s^-1, concentration(p-Toluenesulfonyl-Gly-Pro-Lys-7-amino-4-methylcoumarin) 5e-06 to 0.00057 M
  - forward direction; kcat 0.007 s^-1, concentration(p-Toluenesulfonyl-Gly-Pro-Lys-7-amino-4-methylcoumarin) 5e-06 to 0.00057 M, Km(p-Toluenesulfonyl-Gly-Pro-Lys-7-amino-4-methylcoumarin) 0.001 M, kcat/Km(p-Toluenesulfonyl-Gly-Pro-Lys-7-amino-4-methylcoumarin) 0.67 ± 0.01 M^-1 s^-1
  - forward direction; concentration(p-Toluenesulfonyl-Gly-Pro-Lys-7-amino-4-methylcoumarin) 5e-06 to 0.00057 M, Km(p-Toluenesulfonyl-Gly-Pro-Lys-7-amino-4-methylcoumarin) 1.5e-05 ± 1e-06 M, kcat/Km(p-Toluenesulfonyl-Gly-Pro-Lys-7-amino-4-methylcoumarin) 3.2e+06 ± 2e+05 M^-1 s^-1, kcat 49 ± 1 s^-1
  - forward direction; kcat/Km(p-Toluenesulfonyl-Gly-Pro-Lys-7-amino-4-methylcoumarin) 1.3e+04 ± 1000 M^-1 s^-1, Km(p-Toluenesulfonyl-Gly-Pro-Lys-7-amino-4-methylcoumarin) 0.000146 ± 3e-05 M, kcat 1.9 ± 0.2 s^-1, concentration(p-Toluenesulfonyl-Gly-Pro-Lys-7-amino-4-methylcoumarin) 5e-06 to 0.00057 M
  - forward direction; Km(p-Toluenesulfonyl-Gly-Pro-Lys-7-amino-4-methylcoumarin) 1.3e-06 M, concentration(p-Toluenesulfonyl-Gly-Pro-Lys-7-amino-4-methylcoumarin) 5e-06 to 0.00057 M, kcat/Km(p-Toluenesulfonyl-Gly-Pro-Lys-7-amino-4-methylcoumarin) 114 ± 7 M^-1 s^-1, kcat 0.1 s^-1

Reaction: H2O + p-Toluenesulfonyl-Gly-Pro-Lys-7-amino-4-methylcoumarin <-> p-Toluenesulfonyl-Gly-Pro-Lys + 7-Amino-4-methylcoumarin (SABIO-RK)